Hyaluronan biosynthesis in Gallus gallus (Chicken)

Class: Glycan biosynthesis

Member: Hyaluronan synthase 2, gene HAS2, UniProt O57424, EC 2.4.1.212
  [hyaluronan](n) + UDP-N-acetyl-alpha-D-glucosamine => N-acetyl-beta-D-glucosaminyl-(1->4)-[hyaluronan](n) + UDP + H(+) [RHEA:20465]
  N-acetyl-beta-D-glucosaminyl-(1->4)-[hyaluronan](n) + UDP-alpha-D-glucuronate => [hyaluronan](n+1) + UDP + H(+) [RHEA:12528]
  Cofactors: Mg(2+)
  Location: Cell membrane; Multi-pass membrane protein. Endoplasmic reticulum membrane; Multi-pass membrane protein. Vesicle. Golgi apparatus membrane; Multi-pass membrane protein. Lysosome
  Evidence for the pathway: by similarity
Member: Hyaluronan synthase 3, gene HAS3, UniProt O57425, EC 2.4.1.212
  [hyaluronan](n) + UDP-N-acetyl-alpha-D-glucosamine => N-acetyl-beta-D-glucosaminyl-(1->4)-[hyaluronan](n) + UDP + H(+) [RHEA:20465]
  N-acetyl-beta-D-glucosaminyl-(1->4)-[hyaluronan](n) + UDP-alpha-D-glucuronate => [hyaluronan](n+1) + UDP + H(+) [RHEA:12528]
  Cofactors: Mg(2+)
  Location: Cell membrane; Multi-pass membrane protein. Golgi apparatus membrane. Golgi apparatus, trans-Golgi network membrane. Cytoplasmic vesicle
  Function: Catalyzes the addition of GlcNAc or GlcUA monosaccharides to the nascent hyaluronan polymer. Therefore, it is essential to hyaluronan synthesis a major component of most extracellular matrices that has a structural role in tissues architectures and regulates cell adhesion, migration and differentiation (By similarity). This is one of three isoenzymes responsible for cellular hyaluronan synthesis.
  Evidence for the pathway: by similarity
